Protoporphyrin-IX biosynthesis in Bacillus cytotoxicus (strain DSM 22905 / CIP 110041 / 391-98 / NVH 391-98)

Class: Porphyrin-containing compound metabolism

Sub-pathway: 5-aminolevulinate from L-glutamyl-tRNA(Glu)
Step 1 of 2: Glutamyl-tRNA reductase, gene hemA (Bcer98_3182), UniProt A7GTE7, EC 1.2.1.70
  (S)-4-amino-5-oxopentanoate + tRNA(Glu) + NADP(+) = L-glutamyl-tRNA(Glu) + NADPH + H(+) [RHEA:12344]
  Evidence for the pathway: by sequence model
Step 2 of 2: Glutamate-1-semialdehyde 2,1-aminomutase 1, gene hemL1 (Bcer98_0453), UniProt A7GL00, EC 5.4.3.8
  (S)-4-amino-5-oxopentanoate = 5-aminolevulinate [RHEA:14265]
  Cofactors: pyridoxal 5'-phosphate
  Location: Cytoplasm
  Evidence for the pathway: by sequence model
Step 2 of 2: Glutamate-1-semialdehyde 2,1-aminomutase 2, gene hemL2 (Bcer98_3177), UniProt A7GTE2, EC 5.4.3.8
  (S)-4-amino-5-oxopentanoate = 5-aminolevulinate [RHEA:14265]
  Cofactors: pyridoxal 5'-phosphate
  Location: Cytoplasm
  Evidence for the pathway: by sequence model

Sub-pathway: coproporphyrinogen-III from 5-aminolevulinate
Step 2 of 4: Porphobilinogen deaminase, gene hemC (Bcer98_3180), UniProt A7GTE5, EC 2.5.1.61
  4 porphobilinogen + H2O = hydroxymethylbilane + 4 NH4(+) [RHEA:13185]
  Cofactors: dipyrromethane
  Function: Tetrapolymerization of the monopyrrole PBG into the hydroxymethylbilane pre-uroporphyrinogen in several discrete steps.
  Evidence for the pathway: by sequence model
Step 4 of 4: Uroporphyrinogen decarboxylase, gene hemE (Bcer98_0824), UniProt A7GM02, EC 4.1.1.37
  uroporphyrinogen III + 4 H(+) = coproporphyrinogen III + 4 CO2 [RHEA:19865]
  Location: Cytoplasm
  Evidence for the pathway: by sequence model
